Regulator: clenbuterol
Type: chemical
Organism: Homo sapiens
Identifier: CHEBI:174690

Targets:
1. clenbuterol (chemical) up-regulates the activity of ADRB1 by chemical activation. PMID 20590599
2. clenbuterol (chemical) up-regulates the activity of ADRB2 by chemical activation. PMID 20590599